ANGPT2: innate immunity interactions
Curated in InnateDB. Organism: Homo sapiens.

ANGPT2 interacts with POLR2F (transcriptional regulation; ANGPT2 dna). chromatin immunoprecipitation assay, lymphocyte, Burkitt lymphoma cell line, PMID 23994473